SCYL1: innate immunity interactions
Curated in InnateDB. Organism: Homo sapiens.

- APP interacts with SCYL1 (physical association). protein array, PMID 21832049